DNA damage-binding protein 1 (gene PIC, UniProt Q9XYZ5, HMDBP12801); also called D-DDB1, Damage-specific DNA-binding protein 1, Protein piccolo

Organism: Drosophila melanogaster
Specific function: Protein, which is both involved in DNA repair and protein ubiquitination, as part of the UV-DDB complex and DCX (DDB1-CUL4-X-box) complexes, respectively (By similarity). Core component of the UV-DDB complex (UV-damaged DNA-binding protein complex), a complex that recognizes UV-induced DNA damage and recruit proteins of the nucleotide excision repair pathway (the NER pathway) to initiate DNA repair (By similarity). The UV-DDB complex preferentially binds to cyclobutane pyrimidine dimers (CPD), 6-4 photoproducts (6-4 PP), apurinic sites and short mismatches (By similarity). Also functions as a component of numerous distinct DCX (DDB1-CUL4-X-box) E3 ubiquitin-protein ligase complexes which mediate the ubiquitination and subsequent proteasomal degradation of target proteins (By similarity). The functional specificity of the DCX E3 ubiquitin-protein ligase complex is determined by the variable substrate recognition component recruited by DDB1 (By similarity). Required for degradation of gig (PubMed:18381890). Required for genomic stability in the face of endogenous DNA lesions and for the response to MMS-induced DNA damage (PubMed:16428319). Required for normal wing development (PubMed:16428319).
Domains: CPSF_A (PF03178), MMS1_N (PF10433)

Pathways:
Nucleotide excision repair (map03420); protein ubiquitination; Ubiquitin mediated proteolysis (map04120)

Associated metabolites:
Cyclobutane

Gene Ontology:
Biological process: defense response to fungus; proteasomal ubiquitin-dependent protein catabolic process; ubiquitin-dependent protein catabolic process; protein ubiquitination; eggshell chorion gene amplification; negative regulation of smoothened signaling pathway; wing disc development; positive regulation of protein catabolic process; response to DNA damage stimulus; DNA repair
Cellular component: nucleus; cytoplasm; site of double-strand break
Molecular function: DNA binding

References:
PMID 18381890, PMID 10731132, PMID 12537572, PMID 10731138, PMID 16428319, PMID 27702999